scolymoside
Mus musculus, Comparative Toxicogenomics Database, MeSH C458139

Interactions in context:
- scolymoside inhibits the reaction [Lipopolysaccharides results in increased secretion of IFNB1 protein] (PMID 31350693)
- scolymoside inhibits the reaction [Lipopolysaccharides results in increased phosphorylation of and results in increased expression of IRF3 protein] (PMID 31350693)
- scolymoside inhibits the reaction [Lipopolysaccharides affects the phosphorylation of and affects the expression of and affects the localization of JUN protein] (PMID 31350693)
- scolymoside inhibits the reaction [Lipopolysaccharides results in increased phosphorylation of MAPK1 protein] (PMID 31350693)
- scolymoside inhibits the reaction [Lipopolysaccharides results in increased phosphorylation of MAPK3 protein] (PMID 31350693)
- scolymoside inhibits the reaction [Lipopolysaccharides results in increased expression of MYD88 protein] (PMID 31350693)
- scolymoside inhibits the reaction [Lipopolysaccharides results in decreased expression of NFKBIA protein] (PMID 31350693)
- scolymoside inhibits the reaction [Lipopolysaccharides affects the localization of RELA protein] (PMID 31350693)
- scolymoside inhibits the reaction [Lipopolysaccharides results in increased expression of TICAM1 protein] (PMID 31350693)
- scolymoside inhibits the reaction [Lipopolysaccharides results in increased expression of TLR4 protein] (PMID 31350693)
- scolymoside inhibits the reaction [Lipopolysaccharides results in increased secretion of TNF protein] (PMID 31350693)

Effects on cell and tissue processes:
- scolymoside inhibits the reaction [Lipopolysaccharides results in increased positive regulation of inflammatory response], in Liver (PMID 31350693)
